# 2-aminoethylphosphonate-pyruvate transaminase
KEGG ortholog K09469
Symbol: aepZ

[Functional classification]
  KEGG Orthology (KO) > Brite Hierarchies > Protein families: metabolism > Amino acid related enzymes
  Amino acid related enzymes > Aminotransferase (transaminase) > Class V

[Cross-references]
  RN: R04152
